Reaction: 1-monoacyl glycerol(18:1) + H2O = (9Z)-octadecenoate + glycerol
Not balanced or not checked.

The same reaction in each source database:
- BiGG: Glycerol + H+ + Octadecenoate (n-C18:1) = H2O H2O + 1-monoacyl glycerol(18:1)

Names: 1-acylglycerolacyl hydrolase(18:1(11Z))

Source identifiers: BiGG MAGAH18111Z_1
MetaNetX MNXR159523
